bimiralisib
Type: synthetic organic

Targets:
1. mechanistic target of rapamycin kinase [MTOR] (inhibitor, inhibition, selective; pKd 7.9; human)
2. phosphatidylinositol-4,5-bisphosphate 3-kinase catalytic subunit alpha [PIK3CA] (inhibitor, inhibition, selective; pKd 8.8; human)
3. phosphatidylinositol-4,5-bisphosphate 3-kinase catalytic subunit beta [PIK3CB] (inhibitor, inhibition, selective; pKd 8.0; human)
4. phosphatidylinositol-4,5-bisphosphate 3-kinase catalytic subunit delta [PIK3CD] (inhibitor, inhibition, selective; pKd 7.6; human)
5. phosphatidylinositol-4,5-bisphosphate 3-kinase catalytic subunit gamma [PIK3CG] (inhibitor, inhibition, selective; pKd 7.6; human)